reticuline N-methyltransferase
Rhea reaction RHEA:51556

Enzyme classification: EC 2.1.1.337, reticuline N-methyltransferase
Equation: (S)-glaucine + S-adenosyl-L-methionine = (S)-N-methylglaucine + S-adenosyl-L-homocysteine + H(+)
Left side:
- (S)-glaucine [(S)-glaucine(1+)]: CHEBI:134212; formula C21H26NO4, charge 1; SMILES COc1cc2c(cc1OC)-c1c(OC)c(OC)cc3c1[C@H](C2)[NH+](C)CC3
- S-adenosyl-L-methionine [S-adenosyl-L-methionine zwitterion]: CHEBI:59789; formula C15H23N6O5S, charge 1; SMILES C[S+](CC[C@H]([NH3+])C(=O)[O-])C[C@H]1O[C@@H](n2cnc3c(N)ncnc32)[C@H](O)[C@@H]1O
Right side:
- (S)-N-methylglaucine [(S)-1,2,9,10-tetramethoxy-6-methylaporphine(1+)]: CHEBI:134213; formula C22H28NO4, charge 1; SMILES COc1cc2c(cc1OC)-c1c(OC)c(OC)cc3c1[C@H](C2)[N+](C)(C)CC3
- S-adenosyl-L-homocysteine [S-adenosyl-L-homocysteine zwitterion]: CHEBI:57856; formula C14H20N6O5S, charge 0; SMILES Nc1ncnc2c1ncn2[C@@H]1O[C@H](CSCC[C@H]([NH3+])C(=O)[O-])[C@@H](O)[C@H]1O
- H(+) [hydron]: CHEBI:15378; formula H, charge 1; SMILES [H+]
Reaction SMILES (left to right): [H][C@]12CC3=C(C=C(OC)C(OC)=C3)C3=C1/C(=C\C(OC)=C/3OC)CC[NH+]2C.C[S+](CC[C@H]([NH3+])C(=O)[O-])C[C@H]1O[C@@H](N2C=NC3=C2N=CN=C3N)[C@H](O)[C@@H]1O>>[H][C@]12CC3=C(C=C(OC)C(OC)=C3)C3=C1/C(=C\C(OC)=C/3OC)CC[N+]2(C)C.NC1=NC=NC2=C1N=CN2[C@@H]1O[C@H](CSCC[C@H]([NH3+])C(=O)[O-])[C@@H](O)[C@H]1O.[H+]
Status: approved, chemically balanced.

Enzymes curated in Swiss-Prot (1 proteins, 1 organisms):
- Papaver somniferum (Opium poppy): RNMT, Reticuline N-methyltransferase (A0A1C9U5X5; experimental; PMID:27634038)

Literature: PMID:27634038
